MNXR116861: reaction in the MetaNetX namespace

Reaction: 12-hydroxydodecanoate (MNXM2457) + an oxidized flavin (MNXM729100) + H2O (WATER) = dodecanoate (MNXM402) + a reduced flavin (MNXM728238) + O2 (MNXM735438)
Not balanced or not checked.
Compounds:
- 12-hydroxydodecanoate (MNXM2457; chebi:36204), C12H23O3, charge -1, SMILES O=C([O-])CCCCCCCCCCCO
- an oxidized flavin (MNXM729100; chebi:60531), C12H8N4O2*, charge -1, SMILES [*]N1C2=CC(C)=C(C)C=C2N=C2C(=O)[N-]C(=O)N=C21
- H2O (WATER; mnx:WATER), H2O, charge 0, SMILES [H]O[H]
- dodecanoate (MNXM402; chebi:18262), C12H23O2, charge -1, SMILES CCCCCCCCCCCC(=O)[O-]
- a reduced flavin (MNXM728238; chebi:62787), C12H11N4O2*, charge 0, SMILES [*]N1C2=CC(C)=C(C)C=C2NC2=C1NC(=O)NC2=O
- O2 (MNXM735438; chebi:15379), O2, charge 0, SMILES O=O
EC numbers: 1.14.14.M34

The same reaction in each source database:
- MetaCyc RXN-11336: laurate + a reduced [NADPH-hemoprotein reductase] + dioxygen => 12-hydroxylaurate + an oxidized [NADPH-hemoprotein reductase] + H2O
